Reaction: Butanal + NADPH + H+ <=> 1-Butanol + NADP+
KEGG reaction R03545

[Equation]
Butanal + NADPH + H+ <=> 1-Butanol + NADP+

[Compounds]
  NADPH (C00005, C21H30N7O17P3)
  NADP+ (C00006, C21H29N7O17P3)
  H+ (C00080, H)
  Butanal (C01412, C4H8O)
  1-Butanol (C06142, C4H10O)

[Substrate-product pairs]
  NADPH / NADP+ (RC00001)
  Butanal / 1-Butanol (RC00087)

[Pathways]
  Butanoate metabolism (map00650)
  Metabolic pathways (map01100)
  Microbial metabolism in diverse environments (map01120)

[Enzymes]
  (EC 1.1.1.-)

[Orthologs]
  butanol dehydrogenase (bdhAB, K00100)

[Comment]
  NADH (see R03544)

[Cross-references]
  RHEA: 64711
